NFE2 (nuclear factor, erythroid 2)
Homo sapiens, CollecTRI2

Regulator class: DNA-binding transcription factor
Content: signed links from curated resources and from text mining of abstracts (ExTRI2); counts in brackets are statements of an increase or a decrease

Activated targets (45):
- AHSP (alpha hemoglobin stabilizing protein): ExTRI2, HTRI, NTNU Curated (3 up, 0 down); PMID 21232177
- ARID5B (AT-rich interaction domain 5B): ExTRI2; PMID 35444070
- BGN (biglycan): ExTRI2; PMID 17638862
- CASP12 (caspase 12 (gene/pseudogene)): ExTRI2; PMID 15059849
- CAT (catalase): ExTRI2; PMID 8049443
- CDH2 (cadherin 2): ExTRI2; PMID 27750041
- CXCL8 (C-X-C motif chemokine ligand 8): ExTRI2 (3 up, 0 down); PMID 23445878
- ERBB4 (erb-b2 receptor tyrosine kinase 4): ExTRI2; PMID 7902537
- FECH (ferrochelatase): ExTRI2; PMID 10828045, 9639532, 8469289
- FN1 (fibronectin 1): ExTRI2; PMID 27750041
- FOS (Fos proto-oncogene, AP-1 transcription factor subunit): ExTRI2; PMID 7935449
- FRMD4B (FERM domain containing 4B): ExTRI2; PMID 7623856
- GCLM (glutamate-cysteine ligase modifier subunit): ExTRI2; PMID 36144782
- GSS (glutathione synthetase): ExTRI2, TRRUST; PMID 15890065
- HBA2 (hemoglobin subunit alpha 2): ExTRI2; PMID 19607874
- HBB (hemoglobin subunit beta): ExTRI2, SIGNOR, GEREDB, NTNU Curated (29 up, 4 down); PMID 16287851, 12031797, 12000849, 9478996, 12582249, 18308612, 7918632, 9558374 and 27 more
- HBD (hemoglobin subunit delta): SIGNOR (2 up, 0 down); PMID 16287851
- HBE1 (hemoglobin subunit epsilon 1): ExTRI2, TRRUST, SIGNOR, NTNU Curated (7 up, 0 down); PMID 8423810, 16287851, 8887635, 12773626
- HBG1 (hemoglobin subunit gamma 1): ExTRI2, SIGNOR, NTNU Curated (9 up, 0 down); PMID 16287851, 21609963, 16263792, 9414299, 9195958
- HBG2 (hemoglobin subunit gamma 2): SIGNOR (2 up, 0 down); PMID 16287851
- HBZ (hemoglobin subunit zeta): ExTRI2; PMID 24336657
- HMBS (hydroxymethylbilane synthase): ExTRI2, NTNU Curated; PMID 2266112, 8445949, 2771941, 8599974, 8469289, 8932385
- HMOX1 (heme oxygenase 1): ExTRI2 (11 up, 0 down); PMID 37907121, 35882765, 19534727, 32209424, 35771985, 8630002, 36144782, 35567844 and 2 more
- ITGA2B (integrin subunit alpha 2b): ExTRI2; PMID 9209416, 17923245
- JUN (Jun proto-oncogene, AP-1 transcription factor subunit): ExTRI2; PMID 7935449
- KDM4C (lysine demethylase 4C): ExTRI2; PMID 36709354
- LIMS3 (LIM zinc finger domain containing 3): ExTRI2; PMID 17047147
- MIR199B (microRNA 199b): ExTRI2; PMID 24608802
- NFE2L2 (NFE2 like bZIP transcription factor 2): ExTRI2; PMID 30796317
- NQO1 (NAD(P)H quinone dehydrogenase 1): ExTRI2; PMID 36144782
- PTGS2 (prostaglandin-endoperoxide synthase 2): ExTRI2; PMID 34446045
- PTK2 (protein tyrosine kinase 2): ExTRI2; PMID 15962314
- RAB27B (RAB27B, member RAS oncogene family): ExTRI2; PMID 12907454
- SLC22A5 (solute carrier family 22 member 5): ExTRI2; PMID 26965072
- SLC4A1 (solute carrier family 4 member 1 (Diego blood group)): ExTRI2; PMID 8977242
- SLC7A11 (solute carrier family 7 member 11): ExTRI2, NTNU Curated (2 up, 0 down); PMID 17113054, 34446045, 11213471
- SNAI1 (snail family transcriptional repressor 1): ExTRI2; PMID 27750041
- SNAI2 (snail family transcriptional repressor 2): ExTRI2; PMID 27750041
- SPARC (secreted protein acidic and cysteine rich): ExTRI2 (3 up, 0 down); PMID 17638862
- SPTB (spectrin beta, erythrocytic): ExTRI2 (4 up, 0 down); PMID 8816476, 9837721, 9671751, 12773626, 10480893
- TAL1 (TAL bHLH transcription factor 1, erythroid differentiation factor): ExTRI2; PMID 16763211
- TBXAS1 (thromboxane A synthase 1): ExTRI2, HTRI, NTNU Curated (8 up, 0 down); PMID 11956185, 14565864, 9312024, 12200693, 10823275, 10930400, 15613547
- TWIST2 (twist family bHLH transcription factor 2): ExTRI2; PMID 27750041
- TXK (TXK tyrosine kinase): ExTRI2; PMID 7902537
- TYMS (thymidylate synthetase): NTNU Curated; PMID 8920981

Repressed targets (14):
- BGLAP (bone gamma-carboxyglutamate protein): ExTRI2; PMID 15780947
- ERVFRD-1 (endogenous retrovirus group FRD member 1, envelope): ExTRI2; PMID 21558372
- EPO (erythropoietin): ExTRI2; PMID 22265708
- FAM3A (FAM3 metabolism regulating signaling molecule A): ExTRI2 (0 up, 2 down); PMID 28411267
- NPRL3 (NPR3 like, GATOR1 complex subunit): ExTRI2 (1 up, 1 down); PMID 10688646, 8455611, 9843947
- THPO (thrombopoietin): ExTRI2; PMID 9292514
- CEBPA (CCAAT enhancer binding protein alpha): ExTRI2; PMID 21558372
- ABCC6 (ATP binding cassette subfamily C member 6): ExTRI2, NTNU Curated (0 up, 2 down); PMID 16997394, 21281810
- RHOA (ras homolog family member A): ExTRI2; PMID 25093680
- GATA1 (GATA binding protein 1): ExTRI2; PMID 22265708
- FGF9 (fibroblast growth factor 9): ExTRI2; PMID 20716519
- AKT1 (AKT serine/threonine kinase 1): ExTRI2; PMID 28411267
- NOTCH1 (notch receptor 1): ExTRI2 (1 up, 1 down); PMID 28648895
- GCM1 (GCM transcription factor 1): ExTRI2, NTNU Curated (0 up, 6 down); PMID 22174410, 21558372, 28383551

Targets with no sign in the literature, given a positive sign by the database's default rules (28):
- TBXA2R (thromboxane A2 receptor): ExTRI2, HTRI, TRRUST, NTNU Curated, DoRothEA_A; PMID 18698092
- AKR1C2 (aldo-keto reductase family 1 member C2): HTRI; PMID 16478829
- CBX5 (chromobox 5): ExTRI2; PMID 11107181
- TNF (tumor necrosis factor): ExTRI2; PMID 9826775
- ADRA2B (adrenoceptor alpha 2B): ExTRI2; PMID 15993847
- DLD (dihydrolipoamide dehydrogenase): ExTRI2; PMID 12490281
- ANK1 (ankyrin 1): NTNU Curated; PMID 22968456
- ALAS2 (5'-aminolevulinate synthase 2): ExTRI2, NTNU Curated; PMID 2050125, 10773455
- IL2 (interleukin 2): ExTRI2; PMID 10574923
- EPB42 (erythrocyte membrane protein band 4.2): ExTRI2; PMID 10395794
- ITGAV (integrin subunit alpha V): ExTRI2; PMID 27533248
- ASIP (agouti signaling protein): NTNU Curated; PMID 8645254
- ULK1 (unc-51 like autophagy activating kinase 1): ExTRI2; PMID 27479815
- HRAS (HRas proto-oncogene, GTPase): ExTRI2; PMID 1598201
- HBA1 (hemoglobin subunit alpha 1): NTNU Curated; PMID 12920035
- UCP1 (uncoupling protein 1): ExTRI2; PMID 12084707
- SQSTM1 (sequestosome 1): ExTRI2; PMID 10458914
- USP15 (ubiquitin specific peptidase 15): ExTRI2; PMID 37907121
- HSD3B1 (hydroxy-delta-5-steroid dehydrogenase, 3 beta- and steroid delta-isomerase 1): ExTRI2; PMID 14665668
- BNIP3L (BCL2 interacting protein 3 like): ExTRI2; PMID 27479815
- GCLC (glutamate-cysteine ligase catalytic subunit): ExTRI2, TRRUST; PMID 16054171
- FTH1 (ferritin heavy chain 1): ExTRI2; PMID 8547100
- APOB (apolipoprotein B): ExTRI2; PMID 17214995
- HDC (histidine decarboxylase): ExTRI2, NTNU Curated; PMID 8910469
- MYL9 (myosin light chain 9): ExTRI2; PMID 23648484
- ATXN3 (ataxin 3): ExTRI2; PMID 17302910
- SELP (selectin P): ExTRI2; PMID 23648484
- ELAVL2 (ELAV like RNA binding protein 2): ExTRI2; PMID 33564309
